MNXR145429: Leucine-tRNA ligase, chloroplast

Reaction: L-leucine (MNXM1106761) + ATP (MNXM3) + a tRNALeu (MNXM90880) = diphosphate (MNXM11) + AMP (MNXM728294) + L-Leucyl-tRNA(Leu) (MNXM739505)
Not balanced or not checked.
Compounds:
- L-leucine (MNXM1106761; chebi:57427), C6H13NO2, charge 0, SMILES CC(C)C[C@H]([NH3+])C(=O)[O-]
- ATP (MNXM3; chebi:30616), C10H12N5O13P3, charge -4, SMILES NC1=NC=NC2=C1N=CN2[C@@H]1O[C@H](COP(=O)([O-])OP(=O)([O-])OP(=O)([O-])[O-])[C@@H](O)[C@H]1O
- a tRNALeu (MNXM90880; metacycM:LEU-tRNAs), C28H34N11O21P3*, charge -3, SMILES [*]OP(=O)([O-])OC[C@H]1O[C@@H](N2C=CC(N)=NC2=O)[C@H](O)[C@@H]1OP(=O)([O-])OC[C@H]1O[C@@H](N2C=CC(N)=NC2=O)[C@H](O)[C@@H]1OP(=O)([O-])OC[C@H]1O[C@@H](N2C=NC3=C(N)N=CN=C32)[C@H](O)[C@@H]1O
- diphosphate (MNXM11; chebi:33019), HO7P2, charge -3, SMILES [H]OP(=O)([O-])OP(=O)([O-])[O-]
- AMP (MNXM728294; chebi:456215), C10H12N5O7P, charge -2, SMILES NC1=NC=NC2=C1N=CN2[C@@H]1O[C@H](COP(=O)([O-])[O-])[C@@H](O)[C@H]1O
- L-Leucyl-tRNA(Leu) (MNXM739505; biggM:leutrna), C16H24N6O4*, charge 1, SMILES [*]CC1OC(N2C=NC3=C2N=CN=C3N)C(OC(=O)C([NH3+])CC(C)C)C1O
EC numbers: 6.1.1.4 (leucine--tRNA ligase)

The same reaction in each source database:
- BiGG LEUTL_h (Leucine-tRNA ligase, chloroplast): AMP C10H12N5O7P + Diphosphate + L-Leucyl-tRNA(Leu) = ATP C10H12N5O13P3 + L-Leucine + TRNA(Leu)
- BiGG LEUTRS (Leucyl-tRNA synthetase): AMP C10H12N5O7P + L-Leucyl-tRNA(Leu) + Diphosphate = ATP C10H12N5O13P3 + L-Leucine + TRNA(Leu)
- BiGG LEUTRS_1 (Leucyl tRNA synthetase): AMP C10H12N5O7P + H+ + L-Leucyl-tRNA(Leu) + Diphosphate = ATP C10H12N5O13P3 + L-Leucine + TRNA(Leu)
- BiGG LEUTRSm (Leucyl tRNA synthetase mitochondrial): AMP C10H12N5O7P + L-Leucyl-tRNA(Leu) + Diphosphate = ATP C10H12N5O13P3 + L-Leucine + TRNA(Leu)
